Increased, Retinoic Acid Receptor Activation leads to Increased premature meiotic initiation in fetal male germ cells
Key event relationship 3780, AOP-Wiki
Upstream event: Increased, Retinoic Acid Receptor Activation
Downstream event: Increased premature meiotic initiation in fetal male germ cells

Part of:
- Inhibition of CYP26B1 activity in fetal testis leading to reduced fertility (AOP 400)